A glycan

Properties:
* Mass: 342.3
* Composition: (Fruf)1 (Glc)1

Reactions:
* this glycan + Orthophosphate <=> D-Fructose + D-Glucose 1-phosphate (R06034, EC 2.4.1.7)
* UDP-D-glucose + D-Fructose <=> this glycan + UDP (R06036, EC 2.4.1.13)
* 1,4-alpha-D-Glucan(n) + this glycan <=> 1,4-alpha-D-Glucan(n+1) + D-Fructose (R06052, EC 2.4.1.4)
* G10497(n) + this glycan <=> G10497(n+1) + D-Glucose (R06059, EC 2.4.1.9)
* 1,6-alpha-D-Glucan(n) + this glycan <=> 1,6-alpha-D-Glucan(n+1) + D-Fructose (R06066, EC 2.4.1.125, 2.4.1.5)
* Raffinose + H2O <=> D-Galactose + this glycan (R06070, EC 3.2.1.22)
* Galactinol + this glycan <=> myo-Inositol + Raffinose (R06071, EC 2.4.1.82)
* D-Glucose + G10499(n+1) <=> this glycan + G10499(n) (R06079, EC 2.4.1.10)
* this glycan + H2O <=> D-Fructose + D-Glucose (R06087, EC 3.2.1.20, 3.2.1.48)
* this glycan + H2O <=> beta-D-Fructose + alpha-D-Glucose (R06088, EC 3.2.1.20, 3.2.1.26)
* this glycan + UDP-D-galactose <=> Planteose + UDP (R06130, EC 2.4.1.167)
* 2 this glycan <=> 1-Kestose + D-Glucose (R06135, EC 2.4.1.99)
* 2 Raffinose <=> G01504 + this glycan (R06139, EC 2.4.1.166)
* Sucrose 6'-phosphate + H2O <=> this glycan + Orthophosphate (R06211, EC 3.1.3.24)
* this glycan <=> Palatinose (R06217, EC 5.4.99.11)
* this glycan + FAD <=> 3-Ketosucrose + FADH2 (R06233, EC 1.1.99.13)

This glycan is Sucrose.
KEGG glycan G00370
Also called: Neohancoside D; Reiniose; (Fruf)1 (Glc)1

Comment:
* Same as: C00089 D00025

Cross-references:
* CCSD
* :
* 4501
* 4748
* 10098
* 16159
* 23585
* 28777
* 28778
* 31829
* 31830
* 31831
* 31833
* 32475
* 32515
* 39919
* 39924
* 39925
* 40178
* 40179
* 40180
* 40181
* 40182
* 40183
* 40184
* 40185
* 44604
* 48796
* 50291
* 50292
* 50293
* 50294
* 50295
* 50296
* 50297
* 50298
* 50299
* 50300
* 50303
* GlyTouCan:
* G05551OP
* JCGGDB:
* JCGG-STR024854
